TIAL1
Organism: Homo sapiens
Identifier: Q01085
Protein name: Nucleolysin TIAR

Regulation collected from pathway and interaction resources:
- MAPK14 (Mitogen-activated protein kinase 14) inhibits TIAL1 [SPIKE; PMID 21173571]
- E2F4 (Transcription factor E2F4) regulates transcription of TIAL1 [HTRIdb, PAZAR, ReMap, DoRothEA confidence B; PMID 17531812]
- RUNX3 (Runt-related transcription factor 3) represses transcription of TIAL1 [SIGNOR, TRRUST, DoRothEA confidence D; PMID 17956589]
- Binding partners, no direction known: SMN1 [HPRD, SPIKE; PMID 15304326]; SNRPA [HINT, HuRI; PMID 35271311]

Intercellular roles and location: intracellular